garcinol
Homo sapiens, Comparative Toxicogenomics Database, MeSH C054597

Garcinol results in decreased expression of mRNA:
- CXCR4, HIF1A, MMP2, MMP9, PTGES, VEGFA (PMID 27481098)
- TNFRSF19 (PMID 33770205)

Garcinol results in increased expression of mRNA:
- ATF3, DTWD1, SRSF4 (PMID 33770205)

Garcinol results in increased cleavage of protein:
- BID, CASP9, PARP1 (PMID 16052481)

Garcinol results in decreased expression of protein:
- BCL2, MMP7 (PMID 16052481)

Garcinol results in increased activity of protein:
- CASP3 (PMID 27481098)

Garcinol affects the localization of protein:
- CYCS (PMID 16052481)

Garcinol results in decreased phosphorylation of protein:
- PTK2 (PMID 16052481)

Interactions in context:
- garcinol results in decreased phosphorylation of and results in decreased activity of AKT1 protein (PMID 16052481)
- garcinol results in increased cleavage of and results in increased activity of CASP3 protein (PMID 16052481)
- garcinol inhibits the reaction [TNF protein results in increased expression of CCL2 mRNA] (PMID 22748497)
- garcinol promotes the reaction [Resveratrol inhibits the reaction [TNF protein results in increased expression of CCL2 mRNA]] (PMID 22748497)
- garcinol promotes the reaction [Resveratrol results in decreased expression of CCL2 mRNA] (PMID 22748497)
- garcinol inhibits the reaction [IL1B promotes the reaction [EP300 protein binds to RELA protein]] (PMID 19281832)
- garcinol inhibits the reaction [1-Methyl-4-phenylpyridinium results in decreased expression of HMOX1 protein] (PMID 36629037)
- garcinol inhibits the reaction [Resveratrol promotes the reaction [TNF protein results in increased expression of ICAM1 mRNA]] (PMID 22748497)
- garcinol inhibits the reaction [IL1B protein results in increased expression of VCAM1 mRNA] (PMID 19281832)
- garcinol inhibits the reaction [IL1B protein results in increased expression of VCAM1 protein] (PMID 19281832)
- garcinol inhibits the reaction [Resveratrol inhibits the reaction [TNF protein results in increased expression of IL6 mRNA]] (PMID 22748497)
- garcinol inhibits the reaction [1-Methyl-4-phenylpyridinium results in decreased expression of MAP1LC3B protein] (PMID 36629037)
- garcinol results in decreased phosphorylation of and results in decreased activity of MAPK1 protein (PMID 16052481)
- garcinol results in decreased phosphorylation of and results in decreased activity of MAPK3 protein (PMID 16052481)
- garcinol inhibits the reaction [1-Methyl-4-phenylpyridinium results in decreased expression of PARK7 protein] (PMID 36629037)
- garcinol results in decreased phosphorylation of and results in decreased activity of PIK3R1 protein (PMID 16052481)
- garcinol inhibits the reaction [1-Methyl-4-phenylpyridinium results in decreased expression of SIRT1 protein] (PMID 36629037)
- garcinol results in decreased phosphorylation of and results in decreased activity of SRC protein (PMID 16052481)
- garcinol inhibits the reaction [Resveratrol promotes the reaction [TNF protein results in increased expression of TNF mRNA]] (PMID 22748497, 22748497)
- garcinol inhibits the reaction [1-Methyl-4-phenylpyridinium results in decreased phosphorylation of ULK1 protein] (PMID 36629037)

Effects on cell and tissue processes:
- garcinol results in increased apoptotic process, in HEK293 Cells (PMID 26808391)
- garcinol inhibits the reaction [1-Methyl-4-phenylpyridinium results in decreased cellular metabolic process], in Neurons, Cell Line, Tumor (PMID 36629037)
- garcinol results in increased negative regulation of cell migration, in HT29 Cells (PMID 27481098)
- [Benzoates analog results in increased susceptibility to garcinol] which results in increased negative regulation of cell population proliferation, in Myeloid Cells, Cell Line, Tumor (PMID 29472718)
- garcinol results in increased negative regulation of cell population proliferation, in HT29 Cells (PMID 27481098)
- garcinol results in increased negative regulation of sprouting angiogenesis, in Human Umbilical Vein Endothelial Cells (PMID 27481098)
- garcinol results in increased positive regulation of apoptotic process, in HT29 Cells (PMID 27481098)
- garcinol inhibits the reaction [[1-Methyl-4-phenylpyridinium affects reactive oxygen species metabolic process] which results in increased abundance of Reactive Oxygen Species], in Neurons, Cell Line, Tumor, Intracellular Space (PMID 36629037)
- garcinol inhibits the reaction [[1-Methyl-4-phenylpyridinium affects reactive oxygen species metabolic process] which results in increased abundance of Reactive Oxygen Species], in Neurons, Cell Line, Tumor, Mitochondria (PMID 36629037)
